A(4-24)(B7-24)H2
Type: peptide

Targets:
RXFP1 [RXFP1] (agonist, full agonist; pEC50 8.2; human; PMID 21878627)
RXFP1 [RXFP1] (agonist, full agonist; pKd 7.0; human; PMID 21878627)
RXFP2 [RXFP2] (antagonist; pKi 6.0; human; PMID 21878627)
RXFP2 [RXFP2] (antagonist; pEC50 6.0; human; PMID 21878627)